Pathway figure: Cytosolic DNA-Sensing cGAS-STING Pathway in Liver Diseases
Paper: The Cytosolic DNA-Sensing cGAS-STING Pathway in Liver Diseases. Zhilei Wang, et al. Front Cell Dev Biol. 2021;9:717610. PMC8353273, F1
Possible Homo sapiens genes, matched automatically to the figure's text: IRF3, CGAS, TBK1

Caption: cGAS-STING signaling activation. DNA from microbial pathogens, damaged nuclei, or mitochondria binds and activates cGAS, and catalyzes the synthesis of cGAMP. cGAMP functions as a second messenger and binds to the ER-membrane adaptor STING and induces a conformational change that presumably results in the activation of STING. STING traffics from the ER to an ER-Golgi intermediate compartment and the Golgi apparatus, and then activates TBK1. TBK1 phosphorylates the transcription factor IRF3. STING also activates NF-kB, which enters the nucleus, where it functions together with IRF3 to induce the expression of type I IFNs and many other genes that mediate immune and inflammatory responses.
